Regulator: MAP1LC3A
Type: protein
Organism: Homo sapiens
Identifier: Q9H492
Protein name: Microtubule-associated protein 1 light chain 3 alpha

Targets:
MAP1LC3A up-regulates Autophagosome_formation (phenotype) (indirect). PMID 20921139
MAP1LC3A up-regulates ATG3 by binding. PMID 22170151
MAP1LC3A up-regulates O-phosphoethanolamine (small molecule) by binding. PMID 22170151
MAP1LC3A up-regulates SQSTM1 by binding. PMID 17580304, PMID 19250911